Transport, flagella in Chlamydomonas reinhardtii
Subsystem of iRC1080, a genome-scale metabolic model of Chlamydomonas reinhardtii. It holds 7 reactions and 6 genes.

1. NADPH transport, flagella
   Nicotinamide adenine dinucleotide phosphate - reduced [cytosol] <-> Nicotinamide adenine dinucleotide phosphate - reduced [flagellum]

2. NADP transport, flagella
   Nicotinamide adenine dinucleotide phosphate [cytosol] <-> Nicotinamide adenine dinucleotide phosphate [flagellum]

3. Oxaloacetate transport via diffusion, flagellum, EC 5.3.2.2
   Oxaloacetate [cytosol] <-> Oxaloacetate [flagellum]

4. Fdp transport, flagellar
   Beta-D-Fructose 1,6-bisphosphate [cytosol] <-> Beta-D-Fructose 1,6-bisphosphate [flagellum]

5. H2O periplasm transport
   H2O [cytosol] <-> H2O [flagellum]
   Genes: CRv4_Au5_s12_g4049_t1 or CRv4_Au5_s17_g7269_t1

6. Phosphate transport, periplasm
   H+ [cytosol] + Phosphate [cytosol] <-> H+ [flagellum] + Phosphate [flagellum]
   Genes: CRv4_Au5_s16_g6787_t1 or CRv4_Au5_s16_g6789_t1 or CRv4_Au5_s2_g8307_t1 or CRv4_Au5_s2_g9694_t1

7. Pyruvate transport by free diffusion, flagellar
   Pyruvate [cytosol] <-> Pyruvate [flagellum]